Organism: Zea mays
Source: GreenCells
Tissue: root

Published markers (2):
- Zm00001d047837: ZmLRD3; https://doi.org/10.1016/j.cj.2022.02.004
- Zm00001d015407: ZmAPL; https://doi.org/10.1016/j.cj.2022.02.004

Cell type: Protophloem sieve element, root
